Reaction: 2-dehydro-3-deoxy-L-rhamnonate + H2O = L-rhamnonate
Not balanced or not checked.
Compounds:
- 2-dehydro-3-deoxy-L-rhamnonate (MNXM1093300; biggM:lkdr)
- H2O (WATER; mnx:WATER), H2O, charge 0, SMILES [H]O[H]
- L-rhamnonate (MNXM1094097; biggM:rhmn)

The same reaction in each source database:
- BiGG: H2O H2O + 2-dehydro-3-deoxy-L-rhamnonate = L-rhamnonate

Names: L-rhamnonate dehydratase

Source identifiers: BiGG RHMND
MetaNetX MNXR162583
